Participants:
- 2-[(1R,8S,14R,15R)-11-hydroxy-14,15-bis[(6E)-oct-6-en-1-yl]-3,5,9-trioxo-4,10-dioxatetracyclo[9.4.0.0(2,6).0(8,12)]pentadeca-2(6),12-dien-8-yl]acetate [2-[(1R,8S,14R,15R)-11-hydroxy-14,15-bis[(6E)-oct-6-en-1-yl]-3,5,9-trioxo-4,10-dioxatetracyclo[9.4.0.02,6.08,12]pentadeca-2(6),12-dien-8-yl]acetate]: CHEBI:197434; formula C31H39O8, charge -1; SMILES C/C=C/CCCCC[C@@H]1[C@@H](CCCCC/C=C/C)C=C2C3(O)OC(=O)[C@]2(CC(=O)[O-])CC2=C(C(=O)OC2=O)[C@@H]13
- 3 x 2-oxoglutarate [2-oxoglutarate(2−)]: CHEBI:16810; formula C5H4O5, charge -2; SMILES O=C([O-])CCC(=O)C(=O)[O-]
- 3 x O2 [dioxygen]: CHEBI:15379; formula O2, charge 0; SMILES O=O
- phomoidride A [phomoidride A(1−)]: CHEBI:197433; formula C31H37O10, charge -1; SMILES C/C=C/CCCCC[C@H]1C=C2C3(O)OC(=O)[C@]2(CC(=O)[O-])CC2=C(C(=O)OC2=O)[C@H]3[C@@H]1C[C@H](O)C(=O)CC/C=C/C
- H2O [water]: CHEBI:15377; formula H2O, charge 0; SMILES O
- 3 x succinate [succinate(2−)]: CHEBI:30031; formula C4H4O4, charge -2; SMILES O=C([O-])CCC(=O)[O-]
- 3 x CO2 [carbon dioxide]: CHEBI:16526; formula CO2, charge 0; SMILES O=C=O
Reaction SMILES (left to right): [H][C@@]12/C3=C(\C[C@@]4(CC(=O)[O-])C(=O)OC1(O)C4=C[C@H](CCCCC/C=C/C)[C@H]2CCCCC/C=C/C)C(=O)OC3=O.O=C([O-])CCC(=O)C(=O)[O-].O=C([O-])CCC(=O)C(=O)[O-].O=C([O-])CCC(=O)C(=O)[O-].O=O.O=O.O=O>>[H][C@@]12/C3=C(\C[C@@]4(CC(=O)[O-])C(=O)OC1(O)C4=C[C@H](CCCCC/C=C/C)[C@H]2C[C@H](O)C(=O)CC/C=C/C)C(=O)OC3=O.O=C([O-])CCC(=O)[O-].O=C([O-])CCC(=O)[O-].O=C([O-])CCC(=O)[O-].O=C=O.O=C=O.O=C=O.[H]O[H]
Status: approved, chemically balanced.

Enzymes curated in Swiss-Prot (2 proteins, 2 organisms):
- Talaromyces stipitatus (strain ATCC 10500 / CBS 375.48 / QM 6759 / NRRL 1006) (Penicillium stipitatum): tstK, Alpha-ketoglutarate-dependent dioxygenase tstK (B8MKZ8; physiological direction left-to-right; experimental; PMID:36374185)
- Fungal sp. (strain ATCC 74256): phiK, Alpha-ketoglutarate-dependent dioxygenase phiK (A0A348HAY6; physiological direction left-to-right; curator inference; PMID:36374185)

Literature: PMID:36374185

These participants make up RHEA:77655: 2-[(1R,8S,14R,15R)-11-hydroxy-14,15-bis[(6E)-oct-6-en-1-yl]-3,5,9-trioxo-4,10-dioxatetracyclo[9.4.0.0(2,6).0(8,12)]pentadeca-2(6),12-dien-8-yl]acetate + 3 2-oxoglutarate + 3 O2 = phomoidride A + 3 succinate + 3 CO2 + H2O
